Gene list: DENG_ANTI-H4R3ME2S_SYM10_SYM11_DIFF
Species: Arabidopsis thaliana
Database: PlantGSEA
Description: Diff-Proteins detected with the Anti-H4R3me2s (ab5823), SYM10, and SYM11 (Table S1 PubmedID:20956294)
Collection: Literature

Genes (26):
TOC75-III, GRP7, HEMC, CLA1, OMR1, AT3G11830, CCR1, GDH1, NCED4, AT2G27680, RHM1, GSTF7, HEME2, AT3G09720, MAC3A, AT1G09750, GAPC1, SIR, POR C, ESM1, HCF244, PYK10, HSK, RACK1C_AT, NIR1,
PPOX
